Curated chemical-gene interactions, Comparative Toxicogenomics Database
Organism: Cricetulus griseus

Interactions in context:
- G6PD protein affects the susceptibility to the compound (PMID 3053537)

Compound: Misonidazole (MeSH D008920)
